The Uncharacterized Prokaryotic Protein of 8 TMSs (UPP8) Family (TC 9.B.292)

Transporter Classification Database family. Class 9: Incompletely Characterized Transport Systems; subclass 9.B: Putative transport proteins.

The Uncharacterized Prokaryotic Protein of 8 TMSs (UPP8) Family

This family consists of archaeal and bacterial protein usually with 8 TMSs.